A drug group

Class
  Musculo-skeletal system agent
  DG03232  Osteoporosis agent
  DG01600  Bisphosphonate

This drug group is Medronic acid.
KEGG drug group DG01599

Members
  D04887  Medronic acid (USAN)
  D04886  Medronate disodium (USAN)
